Porphyrin and chlorophyll metabolism in Kluyveromyces lactis NRRL Y-1140
Subsystem of OptFlux repository model iOD907, a genome-scale metabolic model of Kluyveromyces lactis NRRL Y-1140. It holds 11 reactions and 9 genes.

1. R03220 C3 (CoproporphyrinogenIII+Oxygen=>ProtoporphyrinogenIX+2CO2+2H2O), EC 1.3.3.3
   C03263_Coproporphyrinogen III_C36H44N4O8 + C00007 Oxygen → C01079_Protoporphyrinogen IX_C34H40N4O4 + 2 C00001 H2O + 2 C00011 CO2  (cytoplasmic)
   Genes: HEM13_KLLA0F18546g

2. R00036 C4 (25-Aminolevulinate=>Porphobilinogen+2H2O), EC 4.2.1.24
   2 C00430 5-Aminolevulinate → 2 C00001 H2O + C00931 Porphobilinogen  (mitochondrial)
   Genes: HEM2_KLULA_KLLA0F09273g

3. R00084 C4 (4Porphobilinogen+H2O=>Hydroxymethylbilane+4NH3), EC 2.5.1.61
   C00001 H2O + 4 C00931 Porphobilinogen → C01024 Hydroxymethylbilane + 4 C00014 NH3  (mitochondrial)
   Genes: HEM3_KLLA0C15147g

4. R03165 C4 (Hydroxymethylbilane<=>UroporphyrinogenIII+H2O), EC 4.2.1.75
   C01024 Hydroxymethylbilane ⇌ C00001 H2O + C01051_Uroporphyrinogen III_C40H44N4O16  (mitochondrial)
   Genes: HEM4_KLULA_KLLA0C07150g

5. R03197 C4 (UroporphyrinogenIII=>CoproporphyrinogenIII+4CO2), EC 4.1.1.37
   C01051_Uroporphyrinogen III_C40H44N4O16 → C03263_Coproporphyrinogen III_C36H44N4O8 + 4 C00011 CO2  (mitochondrial)
   Genes: HEM12_KLLA0F11770g

6. R03220 C4 (CoproporphyrinogenIII+Oxygen=>ProtoporphyrinogenIX+2CO2+2H2O), EC 1.3.3.3
   C00007 Oxygen + C03263_Coproporphyrinogen III_C36H44N4O8 → 2 C00001 H2O + C01079_Protoporphyrinogen IX_C34H40N4O4 + 2 C00011 CO2  (mitochondrial)
   Genes: HEM13_KLLA0F18546g

7. R03222 C4 (ProtoporphyrinogenIX+3Oxygen=>Protoporphyrin+3Hydrogenperoxide), EC 1.3.3.4
   C01079_Protoporphyrinogen IX_C34H40N4O4 + 3 C00007 Oxygen → 3 C00027_Hydrogen peroxide_H2O2 + C02191 Protoporphyrin  (mitochondrial)
   Genes: HEM14_KLULA_KLLA0B11616g

8. R00310 C4 (Protoporphyrin+Fe2+=>Heme+2H+), EC 4.99.1.1
   C02191 Protoporphyrin + C14818 Fe2+ → 2 C00080 H+ + C00032 Heme  (mitochondrial)
   Genes: HEM15_KLULA_KLLA0F20141g

9. R02864 C4 (Siroheme+2H+<=>Fe2++Sirohydrochlorin), EC 4.99.1.4
   C00748 Siroheme + 2 C00080 H+ ⇌ C05778 Sirohydrochlorin + C14818 Fe2+  (mitochondrial)
   Genes: MET8_KLULA_KLLA0C05544g

10. R03194 C4 (2S-Adenosyl-L-methionine+UroporphyrinogenIII=>2S-Adenosyl-L-homocysteine+Precorrin2), EC 2.1.1.107
   C01051_Uroporphyrinogen III_C40H44N4O16 + 2 C00019 S-Adenosyl-L-methionine → C02463_Precorrin 2_C42H48N4O16 + 2 C00021 S-Adenosyl-L-homocysteine  (mitochondrial)
   Genes: MET1_KLULA_KLLA0F16170g

11. R03947 C4 (Precorrin2+NAD+=>Sirohydrochlorin+NADH+H+), EC 1.3.1.76
   C00003 NAD+ + C02463_Precorrin 2_C42H48N4O16 → C00004 NADH + C05778 Sirohydrochlorin + C00080 H+  (mitochondrial)
   Genes: MET8_KLULA_KLLA0C05544g